Pathway: UDP-N-acetyl-alpha-D-glucosamine biosynthesis
Organism: Clostridium botulinum (strain 657 / Type Ba4)

Class: Nucleotide-sugar biosynthesis

Sub-pathway: N-acetyl-alpha-D-glucosamine 1-phosphate from alpha-D-glucosamine 6-phosphate (route II)
Step 2 of 2: Bifunctional protein GlmU, gene glmU (CLJ_B3875), UniProt C3KWA1, EC 2.7.7.23, 2.3.1.157
  alpha-D-glucosamine 1-phosphate + acetyl-CoA = N-acetyl-alpha-D-glucosamine 1-phosphate + CoA + H(+) [RHEA:13725]
  N-acetyl-alpha-D-glucosamine 1-phosphate + UTP + H(+) = UDP-N-acetyl-alpha-D-glucosamine + diphosphate [RHEA:13509]
  Cofactors: Mg(2+)
  Location: Cytoplasm
  Evidence for the pathway: by sequence model

Sub-pathway: UDP-N-acetyl-alpha-D-glucosamine from N-acetyl-alpha-D-glucosamine 1-phosphate
Step 1 of 1: Bifunctional protein GlmU, gene glmU (CLJ_B3875), UniProt C3KWA1, EC 2.7.7.23, 2.3.1.157
  alpha-D-glucosamine 1-phosphate + acetyl-CoA = N-acetyl-alpha-D-glucosamine 1-phosphate + CoA + H(+) [RHEA:13725]
  N-acetyl-alpha-D-glucosamine 1-phosphate + UTP + H(+) = UDP-N-acetyl-alpha-D-glucosamine + diphosphate [RHEA:13509]
  Cofactors: Mg(2+)
  Location: Cytoplasm
  Function: Catalyzes the last two sequential reactions in the de novo biosynthetic pathway for UDP-N-acetylglucosamine (UDP-GlcNAc). The C-terminal domain catalyzes the transfer of acetyl group from acetyl coenzyme A to glucosamine-1-phosphate (GlcN-1-P) to produce N-acetylglucosamine-1-phosphate (GlcNAc-1-P), which is converted into UDP-GlcNAc by the transfer of uridine 5-monophosphate (from uridine 5-triphosphate), a reaction catalyzed by the N-terminal domain.
  Evidence for the pathway: by sequence model
